Dnajc6 (MGI:MGI:1919935)
Organism: Mus musculus
Type: Gene Ontology causal activity model

Annotated activities:
- Dnajc6 acts causally upstream of or within regulation of clathrin-dependent endocytosis (occurs in CNS neuron (sensu Vertebrata)) [mutant phenotype: PMID 20160091]
- Dnajc6 acts causally upstream of or within clathrin coat disassembly [mutant phenotype: PMID 20160091]
Other statements:
- Dnajc6 (located in postsynaptic density) [direct assay: PMID 17114649]
- Dnajc6 (located in synapse (part of CNS neuron (sensu Vertebrata))) [mutant phenotype: PMID 20160091]